MNXR148121: 1-Phosphatidyl-D-myo-inositol 2-acylhydrolase

Reaction: 1-Acylglycerophosphoinositol + Carboxylic acid = 1-Phosphatidyl-myo-inositol + H2O
Not balanced or not checked.
Compounds:
- 1-Acylglycerophosphoinositol (MNXM1370033; seedM:cpd12399), C10H17O12P*, charge -1, SMILES [*]C(=O)OC[C@@H](O)COP(=O)([O-])O[C@@H]1[C@H](O)[C@H](O)[C@@H](O)[C@H](O)[C@H]1O
- Carboxylic acid (MNXM739620; seedM:cpd00049), CHO2*, charge 0, SMILES [*]C(=O)O[H]
- 1-Phosphatidyl-myo-inositol (MNXM730340; seedM:cpd11822)
- H2O (WATER; mnx:WATER), H2O, charge 0, SMILES [H]O[H]
EC numbers: 3.1.1.52 (phosphatidylinositol deacylase)

The same reaction in each source database:
- ModelSEED rxn06364 (1-Phosphatidyl-D-myo-inositol 2-acylhydrolase; R03360): H2O + 1-Phosphatidyl-myo-inositol = Carboxylic acid + H+ + 1-Acylglycerophosphoinositol
